tolclofos-methyl
Homo sapiens, Comparative Toxicogenomics Database, MeSH C426783

Tolclofos-methyl results in increased activity of protein:
- ESR1, ESR2 (PMID 15064155)
- NR1I3 (PMID 28927721)

Tolclofos-methyl binds to protein:
- ESR1 (PMID 33872936)

Interactions in context:
- Dihydrotestosterone inhibits the reaction [tolclofos-methyl results in increased activity of AR protein] (PMID 15064155)
- tolclofos-methyl binds to and results in increased activity of NR1I2 protein (PMID 21115097)
